# Bexarotene
Organism: Homo sapiens

Receptors in cell-cell communication lists:
- AR (Androgen receptor): listed by MetaLinksDB; metabolite binding; score 274
- ESR1 (Estrogen receptor): listed by MetaLinksDB; metabolite binding; score 274
- ESR2 (Estrogen receptor beta): listed by MetaLinksDB; metabolite binding; score 274
- ESRRA (Steroid hormone receptor ERR1): listed by MetaLinksDB; metabolite binding; score 274
- ESRRB (Steroid hormone receptor ERR2): listed by MetaLinksDB; metabolite binding; score 274
- ESRRG (Estrogen-related receptor gamma): listed by MetaLinksDB; metabolite binding; score 274
- NR0B1 (Nuclear receptor subfamily 0 group B member 1): listed by MetaLinksDB; metabolite binding; score 274
- NR0B2 (Nuclear receptor subfamily 0 group B member 2): listed by MetaLinksDB; metabolite binding; score 274
- NR1H2 (Oxysterols receptor LXR-beta): listed by MetaLinksDB; metabolite binding; score 362
- NR1H3 (Oxysterols receptor LXR-alpha): listed by MetaLinksDB; metabolite binding; score 345
- NR1H4 (Bile acid receptor): listed by MetaLinksDB; metabolite binding; score 416
- NR1I2 (Nuclear receptor subfamily 1 group I member 2): listed by MetaLinksDB; metabolite binding; score 330
- NR1I3 (Nuclear receptor subfamily 1 group I member 3): listed by MetaLinksDB; metabolite binding; score 274
- NR2C1 (Nuclear receptor subfamily 2 group C member 1): listed by MetaLinksDB; metabolite binding; score 274
- NR2C2 (Nuclear receptor subfamily 2 group C member 2): listed by MetaLinksDB; metabolite binding; score 274
- NR2E1 (Nuclear receptor subfamily 2 group E member 1): listed by MetaLinksDB; metabolite binding; score 274
- NR2F1 (COUP transcription factor 1): listed by MetaLinksDB; metabolite binding; score 274
- NR2F2 (COUP transcription factor 2): listed by MetaLinksDB; metabolite binding; score 274
- NR2F6 (Nuclear receptor subfamily 2 group F member 6): listed by MetaLinksDB; metabolite binding; score 274
- NR3C1 (Glucocorticoid receptor): listed by MetaLinksDB; metabolite binding; score 274
- NR3C2 (Mineralocorticoid receptor): listed by MetaLinksDB; metabolite binding; score 274
- NR6A1 (Nuclear receptor subfamily 6 group A member 1): listed by MetaLinksDB; metabolite binding; score 274
- PGR (Progesterone receptor): listed by MetaLinksDB; metabolite binding; score 274
- PPARD (Peroxisome proliferator-activated receptor delta): listed by MetaLinksDB; metabolite binding; score 274
- PPARG (Peroxisome proliferator-activated receptor gamma): listed by MetaLinksDB; metabolite binding; score 976; metabolite activation
- RARA (Retinoic acid receptor alpha): listed by MetaLinksDB; metabolite binding; score 738
- RARB (Retinoic acid receptor beta): listed by MetaLinksDB; metabolite binding; score 641
- RARG (Retinoic acid receptor gamma): listed by MetaLinksDB; metabolite binding; score 542
- RXRA (Retinoic acid receptor RXR-alpha): listed by MetaLinksDB; metabolite binding; score 986; metabolite activation
- RXRB (Retinoic acid receptor RXR-beta): listed by MetaLinksDB; metabolite binding; score 957; metabolite activation
- RXRG (Retinoic acid receptor RXR-gamma): listed by MetaLinksDB; metabolite binding; score 959; metabolite activation
- THRA (Thyroid hormone receptor alpha): listed by MetaLinksDB; metabolite binding; score 274
- THRB (Thyroid hormone receptor beta): listed by MetaLinksDB; metabolite binding; score 274
- VDR (Vitamin D3 receptor): listed by MetaLinksDB; metabolite binding; score 336